SUCNR1 (succinate receptor 1)
Signalling relations curated in SPIKE. Organism: Homo sapiens.

- Member of: Rhodopsin-delta (family)